Reaction class: C1b-C4a:N1b+*-*+O4a:C1a-C1a
KEGG reaction class RC01426 (atom-type changes at the reaction centre, the different atoms and the matched atoms)

Substrate-product pairs:
Acetaldehyde / Atrazine
Acetaldehyde / Deisopropylatrazine

Reactions:
2 Atrazine + Oxygen <=> 2 Deethylatrazine + 2 Acetaldehyde (R05565)
2 Deisopropylatrazine + Oxygen <=> 2 Deisopropyldeethylatrazine + 2 Acetaldehyde (R05567)
